HTH-01-015
Mus musculus, Comparative Toxicogenomics Database, MeSH C586756

Effects on cell and tissue processes:
- HTH-01-015 results in decreased cell migration, in Embryo, Mammalian, Fibroblasts (PMID 24171924)
- HTH-01-015 results in decreased cell population proliferation, in Embryo, Mammalian, Fibroblasts (PMID 24171924)
